MNXR196625: reaction in the MetaNetX namespace

Reaction: 1,3,7-trimethylurate (MNXM1368925) = caffeine (MNXM680)
Not balanced or not checked.
Compounds:
- 1,3,7-trimethylurate (MNXM1368925; chebi:691622), C8H10N4O3, charge 0, SMILES CN1C(=O)C2=C(NC(=O)N2C)N(C)C1=O
- caffeine (MNXM680; chebi:27732), C8H10N4O2, charge 0, SMILES CN1C=NC2=C1C(=O)N(C)C(=O)N2C

The same reaction in each source database:
- MetaCyc RXN-11548: caffeine => 1,3,7-trimethylurate
